CYB5D1 (Homo sapiens): relations recorded in Comparative Toxicogenomics Database

CYB5D1 is affected by (-)-epigallocatechin 3-gallate [PMID 22079256]; 17beta-estradiol [PMID 20823114, 31614463]; 4,4'-sulfonyldiphenol [PMID 31601247]; acrolein [PMID 32699268]; alpha-pinene [PMID 32699268]; benzo[a]pyrene [PMID 27901495]; bucladesine [PMID 20823114]; chromium(6+) [PMID 30690063]; cytarabine [PMID 21198554]; doxorubicin [PMID 29803840]; fulvestrant [PMID 31601247]; medroxyprogesterone acetate [PMID 20823114]; methylmercury chloride [PMID 23179753]; ozone [PMID 32699268, 35430440]; paracetamol [PMID 21420995, 33387578]; potassium chromate [PMID 22079256, 22714537]; valproic acid [PMID 23179753, 25979313, 29154799, 37505509]; volatile organic compound [PMID 32699268].